OptFlux repository model iWV1314: DNA formation
Organism: an organism that the file does not name
1 reaction.

- 0.258 dGTP_C10H16N5O13P3 + 0.242 dTTP_C10H17N2O14P3 + 0.258 dCTP_C9H16N3O13P3 + 0.242 dATP_C10H16N5O12P3 => deoxyribonucleic acids in the cytosol. DNA formation, no gene assigned.